Protoporphyrin-IX biosynthesis in Chlorobaculum tepidum (strain ATCC 49652 / DSM 12025 / NBRC 103806 / TLS) (Chlorobium tepidum)

Class: Porphyrin-containing compound metabolism

Sub-pathway: 5-aminolevulinate from L-glutamyl-tRNA(Glu)
Step 1 of 2: Glutamyl-tRNA reductase, gene hemA (CT1426), UniProt Q93ST4, EC 1.2.1.70
  (S)-4-amino-5-oxopentanoate + tRNA(Glu) + NADP(+) = L-glutamyl-tRNA(Glu) + NADPH + H(+) [RHEA:12344]
  Function: Catalyzes the NADPH-dependent reduction of glutamyl-tRNA(Glu) to glutamate 1-semialdehyde (GSA).
  Evidence for the pathway: by sequence model
Step 2 of 2: Glutamate-1-semialdehyde 2,1-aminomutase, gene hemL (CT2099), UniProt Q8KAQ7, EC 5.4.3.8
  (S)-4-amino-5-oxopentanoate = 5-aminolevulinate [RHEA:14265]
  Cofactors: pyridoxal 5'-phosphate
  Location: Cytoplasm
  Evidence for the pathway: by sequence model

Sub-pathway: coproporphyrinogen-III from 5-aminolevulinate
Step 1 of 4: Delta-aminolevulinic acid dehydratase, gene hemB (CT1431), UniProt Q8KCJ0, EC 4.2.1.24
  2 5-aminolevulinate = porphobilinogen + 2 H2O + H(+) [RHEA:24064]
  Regulation: Stimulated by magnesium, inhibited by zinc.
Step 2 of 4: Porphobilinogen deaminase, gene hemC (CT1427), UniProt Q8KCJ4, EC 2.5.1.61
  4 porphobilinogen + H2O = hydroxymethylbilane + 4 NH4(+) [RHEA:13185]
  Cofactors: dipyrromethane
  Function: Tetrapolymerization of the monopyrrole PBG into the hydroxymethylbilane pre-uroporphyrinogen in several discrete steps.
  Evidence for the pathway: by sequence model
Step 3 of 4: Uroporphyrinogen-III synthase, gene hemD (CT1428), UniProt Q8KCJ3, EC 4.2.1.75
  hydroxymethylbilane = uroporphyrinogen III + H2O [RHEA:18965]
  Function: Catalyzes cyclization of the linear tetrapyrrole, hydroxymethylbilane, to the macrocyclic uroporphyrinogen III.
Step 4 of 4: Uroporphyrinogen decarboxylase, gene hemE (CT2039), UniProt Q8KAW2, EC 4.1.1.37
  uroporphyrinogen III + 4 H(+) = coproporphyrinogen III + 4 CO2 [RHEA:19865]
  Location: Cytoplasm
  Evidence for the pathway: by sequence model
